Autosomal recessive osteopetrosis pathways
Homo sapiens pathway, WikiPathways WP4788
Classified as: autosomal recessive osteopetrosis 4; autosomal recessive osteopetrosis 8; autosomal recessive osteopetrosis 7; osteoclast; autosomal recessive osteopetrosis 6; autosomal recessive osteopetrosis 3; familial expansile osteolysis; signaling pathway; autosomal recessive osteopetrosis 1; autosomal recessive osteopetrosis 2; autosomal recessive osteopetrosis 5

Taken from Osteopetrosis: genetics, treatment and new insights into osteoclast function by Cristina Sobacchi, Ansgar Schulz, Fraser P. Coxon, Anna Villa and Miep H. Helfrich.

The osteopetroses are genetic diseases characterized by increased bone mass and density due to a failure in bone resorption. Two major forms can be distinguished on the basis of their mode of inheritance: autosomal dominant osteopetrosis (ADO, formerly known as Albers-Schönberg disease), is usually considered an adult-onset, more benign form (and has been comprehensively reviewed elsewhere); whereas autosomal recessive osteopetrosis (ARO), also termed malignant infantile osteopetrosis, presents soon after birth, is often severe and leads to death if left untreated.

Mechanisms underlying osteoclast-‑rich ARO:
Ruffled border formation and bone resorption by osteoclasts are dependent on secretory lysosome trafficking. Genes implicated in osteoclast-‑rich autosomal recessive osteopetrosis encode proteins that localize to secretory lysosomes in osteoclasts. TCIRG1 encodes the a3 subunit of the V0 complex, part of the V‑ATPase proton pump that acidifies endosomes and lysosomes; CLCN7 encodes ClC‑7, the Cl– antiporter responsible for increasing lumenal Cl– concentration; OSTM1 encodes the β‑subunit of CIC‑7; PLEKHM1 encodes a cytosolic protein that binds to the active (GTP-‑bound) form of Rab7, which is associated with late endosomes and lysosomes; and SNX10 encodes sorting nexin 10, which localizes to endosomes via a phosphoinositide-‑binding PX domain. This domain also interacts with the V1 complex D subunit of V‑ATPase, raising the possibility that SNX10 is involved in trafficking of V‑ATPase. ARO-‑causing mutations in all five genes disrupt trafficking of secretory lysosomes, thereby impairing ruffled-‑border formation and bone resorption. Osteoclast formation and adhesion to bone through the sealing zone are unaffected.

Mechanisms underlying osteoclast-‑poor ARO:
Osteoclastogenesis is dependent on the RANK signalling pathway. In normal osteoclasts, binding of RANKL recruits TRAF6, which releases NFκB from its phosphorylated inhibitor IκB. NFκB translocates to the nucleus and regulates transcription of key osteoclast genes. Osteopetrosis-‑causing mutations in TNFRSF11A (which encodes RANK) either reduce protein expression at the plasma membrane  or impair RANKL binding, which leads to the loss of NFκB signalling and prevents differentiation and fusion of osteoclast precursors. Similarly, osteoclast differentiation defects are seen if osteopetrosis-‑causing mutations in TNFSF11 (which encodes RANKL) are present. Mutations identified so far lead to reduced RANKL trimerization or impaired RANK binding. Osteoclast formation studies in vitro reveal these two distinct osteoclast-‑poor forms of ARO: those in which osteoclastogenesis cannot be induced by synthetic RANKL (TNFRSF11A-‑related ARO) and those in which osteoclastogenesis can be induced by synthetic RANKL, resulting in osteoclasts that function normally (TNFSF11-‑related ARO). 

Linked with a dotted arrow to the GeneProduct nodes are diseases caused by mutation in the respective gene.

How the pathway is wired (the order is not curated; it follows the arrows of the diagram):
1. Cl⁻ -- Cl⁻ (catalysed by CLCN7 [secretory lysosome])
2. IKBKB [osteoclast] inhibits NFKB1 [osteoclast] (inhibited by TRAF6 [osteoclast])
3. NFKB1 [osteoclast] is converted to Regulates transcription of key osteoclast genes [nucleus]
4. CLCN7 [secretory lysosome] leads to OMIM:259710 Osteopetrosis, autosomal recessive 2; OMIM:611490 Osteopetrosis, autosomal recessive 4; OMIM:166600 Osteopetrosis, autosomal dominant 2 (dashed line)
5. TNFSF11 leads to OMIM:259710 Osteopetrosis, autosomal recessive 2 (dashed line)
6. TNFSF11 binds TNFRSF11A
7. TNFRSF11A leads to OMIM:174810 Familial expansile osteolysis; OMIM:612301 Osteopetrosis, autosomal recessive 7; OMIM:224300 Dysosteosclerosis (dashed line)
8. TNFRSF11A stimulates TRAF6 [osteoclast]
9. OSTM1 [secretory lysosome] leads to OMIM:259720 Osteopetrosis, autosomal recessive 5 (dashed line)
10. H⁺ [secretory lysosome] -- H⁺ (catalysed by OSTM1 [secretory lysosome])
11. H⁺ [secretory lysosome] -- H⁺ (catalysed by TCIRG1)
12. TCIRG1 leads to OMIM:259700 Osteopetrosis, autosomal recessive 1 (dashed line)
13. SNX10 [secretory lysosome] leads to OMIM:615085 Osteopetrosis, autosomal recessive 8 (dashed line)
14. PLEKHM1 binds RAB7A
15. PLEKHM1 leads to OMIM:611497 Osteopetrosis, autosomal recessive 6 (dashed line)

Members (11): TRAF6, NFKB1, TNFRSF11A, SNX10, IKBKB, PLEKHM1, OSTM1, TNFSF11, RAB7A, CLCN7, TCIRG1

Compounds: H⁺ (CHEBI:15378), Cl⁻ (CHEBI:17996)

Diagram labels: Osteoblast-rich ARO; Osteoblast-poor ARO; Secretory lysosome; Osteoclast; Nucleus
References:
- Sobacchi C et al. (2013) Osteopetrosis: genetics, treatment and new insights into osteoclast function. Nat Rev Endocrinol. PMID 23877423